# ARL8A
Organism: Homo sapiens
Identifier: Q96BM9
Protein name: ADP-ribosylation factor-like protein 8A

Regulation collected from pathway and interaction resources:
1. Binding partners, no direction known: MOCOS [HINT, HuRI, IntAct; PMID 33961781, 32296183]; SPG21 [HINT, HuRI, IntAct; PMID 33961781, 32296183]; UQCRH [HuRI, IntAct; PMID 25416956, 32296183]

Intercellular roles and location: intracellular, peripheral